Text mining of the figure suggests these Homo sapiens genes: HNF4A, CA1, AIR, NKX2-2, PAX4

Caption: (A) KEGG pathway enrichment. PAX4 and HNF4A genes were significantly enriched in the maturity onset diabetes of the young. (B and C) HNF4A and PAX4 are each linked to different potential drugs. Green node: the drug decreases the key gene expression; and red node: the drug increases the expression of the key gene.
Paper: In silico functional and pathway analysis of risk genes and SNPs for type 2 diabetes in Asian population. Md. Numan Islam, et al. PLoS One. 2022;17(8):e0268826. PMC9423640, F2
Pathway figure: Key genes pathway identification and potential drug design
